Endosomal/Vacuolar pathway

Organism: Homo sapiens
Source: Reactome R-HSA-1236977; GO: antigen processing and presentation of exogenous peptide antigen via MHC class I, TAP-independent (GO:0002480)

Parent pathway: Antigen processing-Cross presentation

Some antigens are cross-presented through a vacuolar mechanism that involves generation of antigenic peptides and their loading on to MHC-I molecules within the endosomal compartment in a proteasome and TAP-independent manner. Antigens within the endosome are processed by cathepsin S and other proteases into antigenic peptides. Loading of these peptides onto MHC-I molecules occurs directly within early and late endosomal compartments. Why certain antigens are cross-presented exclusively by the cytosolic pathway while others use the vacuolar pathway is unknown. It may be because some epitopes cannot be generated by endosomal proteolysis, or are completely destroyed. Alternatively, the physical form of the antigen may influence its accessibility to the endosomal or vacuolar pathways (Shen et al. 2004).
PMID: 18376401, 15308097

Steps in order:

Step 1. Antigen processing by cathepsin S in endosoytic vesicle
Endocytic compartments contain many cysteine proteases such as cathepsin S that can generate cross-presented peptides. Cathepsins may participate in the generation of MHC class II-presentated peptides (Villadangos et al. 1999). Shen et al. (2004) demonstrated that cathepsin S contributes to TAP-independent cross-presentation in vivo, showing that ovalbumin was cross-presented by denritic cells (DCs) through both TAP-dependent and TAP-independent pathways. The TAP-independent pathway was sensitive to the cystine protease inhibitor leupeptin, but not to proteasome inhibitors. Further experiments with knockout mice showed that cathepsin S contributed to cross-presentation. DCs lacking cathepsin S lack the TAP-independent pathway (Khor et al. 2008, Shen et al. 2004).
peptide → L-amino acid + oligopeptide
Location: early endosome lumen
Enzyme or catalyst: CTSS-like proteins, cysteine-type endopeptidase activity (EC 3.4.22.-)
Where:
  L-amino acid = L-alpha-amino acid zwitterion
  CTSS-like proteins = any of CTSS, CTSL2 (CTSV), CTSL1(114-288)
PMID: 18572095, 15308097, 10631941
Follows, from another pathway: Exogenous soluble antigen targeted to more stable early endosome (in Cross-presentation of soluble exogenous antigens (endosomes))
Leads to: step 2

Step 2. Trimming of peptides by IRAP in endocytic vesicles
While it is established that cathepsin S is involved in antigen processing in endocytotic vesicles, it is less certain whether other proteases present in endocytic vesicles are also involved in generating the peptide fragments. Insulin regulated aminopeptidase (IRAP) is an epitope-trimming zinc-dependent aminopeptidase closely related to ERAP1 and ERAP2. IRAP may be involved in vacuolar processing of the peptide fragments within endosomes (Saveanu et al. 2009, Segura et al. 2009). IRAP is detected predominantly in the early and recycling endosome fractions. Saveanu et al. (2009) observed the physical association of IRAP with internalized class I MHC molecules and suggested that this may favour a direct linkage between peptide trimming and MHC class I loading. They also showed that IRAP-dependent processing of antigens requires active proteasome but not lysosomal proteases, which suggests that this pathway utilizes cytosolic degradation followed by peptide transport into IRAP-containing endosomes.
oligopeptide → oligopeptide + L-amino acid
Location: early endosome lumen
Enzyme or catalyst: IRAP in complex with MHC class I [early endosome membrane], aminopeptidase activity (active unit: LNPEP) (EC 3.4.11.-)
Where:
  IRAP in complex with MHC class I = complex of Class I MHC:B2M, LNPEP
  Class I MHC:B2M = complex of Class I MHC heavy chain (MHC HC), B2M(21-119)
  Class I MHC heavy chain (MHC HC) = any of HLA-A, HLA-C, HLA-E, HLA-F, HLA-G, class I MHC B7 (HLA-B), HLA-H
PMID: 19498108, 19918052
Leads to: step 3

Step 3. Loading of antigen peptide onto MHC class I molecule
Peptides generated by Cathepsin S or IRAP-mediated proteolysis in the endosomes are loaded onto MHC class I molecules, which are internalized and transported to early and late endosomal compartments where antigenic peptides can be loaded. A fraction of the internalized cell surface class I molecules enter MHC class II compartments (MIICs) within endocytic vesicles (Gromme et al. 1999, Kleijmeer et al. 2001). Microscopic analysis has revealed that surface MHC-I molecules are internalized and transported to early and late endosomal compartments (Basha et al. 2008, Lizee et al. 2003). A tyrosine-based endocytic trafficking motif (YXXA) is required for the constitutive internalization of MHC-I molecules from the cell surface into early/late endosomes for peptide loading (Basha et al. 2008, Lizee et al. 2003). Upon entry in to these endosomal compartments the MHC class I complexes exchange their pre-bound peptides with exogenously derived antigenic peptides.
oligopeptide [early endosome lumen] + Class I MHC:B2M [early endosome membrane] → Antigen peptide bound class I MHC [early endosome membrane]
Where:
  Antigen peptide bound class I MHC = complex of oligopeptide, Class I MHC:B2M
PMID: 18802471, 14566337, 11247303, 10468607
Leads to: step 4

Step 4. Translocation of peptide bound MHC class I complex to cell surface
Peptide-loaded MHC class I complexes are transported by an undefined mechanism back to the cell surface for cross-presentation to T cells.
Antigen peptide bound class I MHC [early endosome membrane] → Antigen peptide bound class I MHC [plasma membrane]
PMID: 18802471, 18268517

Participating genes (12): B2M, CTSL, CTSS, CTSV, HLA-A, HLA-B, HLA-C, HLA-E, HLA-F, HLA-G, HLA-H, LNPEP